A compound

## Properties
* Formula: C18H31NO4
* Exact mass: 325.2253
* Mol weight: 325.44

## Pathways
* Quorum sensing (map02024)

## Classification
* Lipids > FA  Fatty acyls > FA08 Fatty amides > FA0803 Fatty acyl homoserine lactones

Name of this compound: N-(3-Hydroxy-7-cis-tetradecenoyl)homoserine lactone
KEGG compound C11845

## Cross-references
* PubChem: 14007
* ChEBI: 29638
* LIPIDMAPS: LMFA08030007
* NIKKAJI: J1.428.036G
